MNXR198157: 2-hydroxy-5-methyl-cis,cis-muconic-semialdehyde formylhydrolase

Reaction: 2-Hydroxy-cis-hex-2,4-dienoate + H(+) + formate = 2-hydroxy-5-methyl-cis,cis-muconic semialdehyde + H2O
Mass and charge balanced.
Compounds:
- 2-Hydroxy-cis-hex-2,4-dienoate (MNXM1363903; chebi:1142), C6H8O3, charge 0, SMILES C/C=C\C=C(\O)C(=O)O
- H(+) (MNXM1; mnx:PROTON), H, charge 1, SMILES [H+]
- formate (MNXM39; chebi:15740), CHO2, charge -1, SMILES [H]C(=O)[O-]
- 2-hydroxy-5-methyl-cis,cis-muconic semialdehyde (MNXM2927; chebi:28027), C7H8O4, charge 0, SMILES C/C(C=O)=C/C=C(/O)C(=O)O
- H2O (WATER; mnx:WATER), H2O, charge 0, SMILES [H]O[H]
EC numbers: 3.7.1.9 (2-hydroxymuconate-6-semialdehyde hydrolase)

The same reaction in each source database:
- KEGG R05865 (2-hydroxy-5-methyl-cis,cis-muconic-semialdehyde formylhydrolase): 2-Hydroxy-5-methyl-cis,cis-muconic semialdehyde + H2O <=> Formate + 2-Hydroxy-cis-hex-2,4-dienoate
